Ortholog: curcumin/demethoxycurcumin synthase
KEGG ortholog K17211
Symbol: CURS3
EC: 2.3.1.217, 2.3.1.219

## Reactions catalysed
- p-Coumaroyl-diketide-CoA + p-Coumaroyl-CoA + H2O <=> Bisdemethoxycurcumin + 2 CoA + CO2 (R08807)
- p-Coumaroyl-diketide-CoA + Feruloyl-CoA + H2O <=> Demethoxycurcumin + 2 CoA + CO2 (R08808)
- Feruloyl-diketide-CoA + p-Coumaroyl-CoA + H2O <=> Demethoxycurcumin + 2 CoA + CO2 (R08809)
- Feruloyl-diketide-CoA + Feruloyl-CoA + H2O <=> Curcumin + 2 CoA + CO2 (R08810)

## Pathways
- Stilbenoid, diarylheptanoid and gingerol biosynthesis (map00945)
- Biosynthesis of secondary metabolites (map01110)

## Functional classification
- KEGG Orthology (KO) > Brite Hierarchies > Protein families: metabolism > Polyketide biosynthesis proteins
- Enzymes > 2. Transferases > 2.3  Acyltransferases > 2.3.1  Transferring groups other than aminoacyl groups > 2.3.1.217  curcumin synthase
- Enzymes > 2. Transferases > 2.3  Acyltransferases > 2.3.1  Transferring groups other than aminoacyl groups > 2.3.1.219  demethoxycurcumin synthase
- Polyketide biosynthesis proteins > Polyketide synthase (PKS) > Type III PKS > Plant type

## References
- Katsuyama Y et al. Identification and characterization of multiple curcumin synthases from the herb Curcuma longa. FEBS Lett 583:2799-803 (2009) doi:10.1016/j.febslet.2009.07.029
